Organism: Desulfomicrobium baculatum (Desulfovibrio baculatus)

Sub-pathway: selenocysteinyl-tRNA(Sec) from L-seryl-tRNA(Sec) (bacterial route)
Step 1 of 1: L-seryl-tRNA(Sec) selenium transferase, gene selA, UniProt P56372, EC 2.9.1.1
  L-seryl-tRNA(Sec) + selenophosphate + H(+) = L-selenocysteinyl-tRNA(Sec) + phosphate [RHEA:22728]
  Cofactors: pyridoxal 5'-phosphate
  Location: Cytoplasm
  Function: Converts seryl-tRNA(Sec) to selenocysteinyl-tRNA(Sec) required for selenoprotein biosynthesis.

Pathway: selenocysteinyl-tRNA(Sec) biosynthesis (aminoacyl-trna biosynthesis) in Desulfomicrobium baculatum (Desulfovibrio baculatus).
